MNXR193911: reaction in the MetaNetX namespace

Reaction: an oxidized c-type cytochrome + Cu(+) = Cu(2+) + a reduced c-type cytochrome
Mass and charge balanced.
Compounds:
- an oxidized c-type cytochrome (MNXM230; metacycM:Cytochromes-C-Oxidized), C34H32FeN4O4S2*2, charge -1, SMILES [*]SC(C)C1=C(C)C2=CC3=C(C(C)S[*])C(C)=C4C=C5C(C)=C(CCC(=O)[O-])C6=[N+]5[Fe-]5(N7C(=CC1=[N+]25)C(C)=C(CCC(=O)[O-])C7=C6)N43
- Cu(+) (MNXM734750; chebi:49552), Cu, charge 1, SMILES [Cu+]
- Cu(2+) (MNXM731166; chebi:29036), Cu, charge 2, SMILES [Cu+2]
- a reduced c-type cytochrome (MNXM731959; metacycM:Cytochromes-C-Reduced), C34H32FeN4O4S2*2, charge -2, SMILES [*]SC(C)C1=C(C)C2=CC3=C(C(C)S[*])C(C)=C4C=C5C(C)=C(CCC(=O)[O-])C6=[N+]5[Fe-2]5(N7C(=CC1=[N+]25)C(C)=C(CCC(=O)[O-])C7=C6)N43

The same reaction in each source database:
- MetaCyc RXN-22434: an oxidized azurin + a reduced c-type cytochrome <= a reduced azurin + an oxidized c-type cytochrome
